Ortholog: Ras-related protein Rab-38
KEGG ortholog K07923
Symbol: RAB38

Functional classification
  KEGG Orthology (KO) > Brite Hierarchies > Protein families: genetic information processing > Membrane trafficking
  KEGG Orthology (KO) > Brite Hierarchies > Protein families: signaling and cellular processes > GTP-binding proteins
  Membrane trafficking > Others > Specific organelles associated proteins > Melanosome
  GTP-binding proteins > Small (monomeric) G-proteins > Rab Family > Rab29/32/38 [OT]

Genes in model organisms
  Homo sapiens (human): RAB38
  Mus musculus (house mouse): Rab38
  Rattus norvegicus (rat): Rab38
  Danio rerio (zebrafish): rab38b, rab38a, rab38c

References
  Seto S et al. Rab GTPases regulating phagosome maturation are differentially recruited to mycobacterial phagosomes. Traffic 12:407-20 (2011) doi:10.1111/j.1600-0854.2011.01165.x
